L-methionine biosynthesis via salvage pathway in Xylella fastidiosa (strain Temecula1 / ATCC 700964)

Class: Amino-acid biosynthesis

Sub-pathway: L-methionine from S-methyl-5-thio-alpha-D-ribose 1-phosphate
Step 1 of 6: Methylthioribose-1-phosphate isomerase, gene mtnA (PD_1936), UniProt Q87A92, EC 5.3.1.23
  5-(methylsulfanyl)-alpha-D-ribose 1-phosphate = 5-(methylsulfanyl)-D-ribulose 1-phosphate [RHEA:19989]
  Function: Catalyzes the interconversion of methylthioribose-1-phosphate (MTR-1-P) into methylthioribulose-1-phosphate (MTRu-1-P).
  Evidence for the pathway: by sequence model
Step 2 of 6: Methylthioribulose-1-phosphate dehydratase, gene mtnB (PD_1258), UniProt Q87C38, EC 4.2.1.109
  5-(methylsulfanyl)-D-ribulose 1-phosphate = 5-methylsulfanyl-2,3-dioxopentyl phosphate + H2O [RHEA:15549]
  Cofactors: Zn(2+)
  Evidence for the pathway: by sequence model
Step 3 of 6: Enolase-phosphatase E1, gene mtnC (PD_1260), UniProt Q87C36, EC 3.1.3.77
  5-methylsulfanyl-2,3-dioxopentyl phosphate + H2O = 1,2-dihydroxy-5-(methylsulfanyl)pent-1-en-3-one + phosphate [RHEA:21700]
  Cofactors: Mg(2+)
  Evidence for the pathway: by sequence model
Step 4 of 6: Enolase-phosphatase E1, gene mtnC (PD_1260), UniProt Q87C36, EC 3.1.3.77
  5-methylsulfanyl-2,3-dioxopentyl phosphate + H2O = 1,2-dihydroxy-5-(methylsulfanyl)pent-1-en-3-one + phosphate [RHEA:21700]
  Cofactors: Mg(2+)
  Function: Bifunctional enzyme that catalyzes the enolization of 2,3-diketo-5-methylthiopentyl-1-phosphate (DK-MTP-1-P) into the intermediate 2-hydroxy-3-keto-5-methylthiopentenyl-1-phosphate (HK-MTPenyl-1-P), which is then dephosphorylated to form the acireductone 1,2-dihydroxy-3-keto-5-methylthiopentene (DHK-MTPene).
  Evidence for the pathway: by sequence model
Step 5 of 6: Acireductone dioxygenase, gene mtnD (PD_1259), UniProt Q87C37, EC 1.13.11.54, 1.13.11.53
  1,2-dihydroxy-5-(methylsulfanyl)pent-1-en-3-one + O2 = 3-(methylsulfanyl)propanoate + CO + formate + 2 H(+) [RHEA:14161]
  1,2-dihydroxy-5-(methylsulfanyl)pent-1-en-3-one + O2 = 4-methylsulfanyl-2-oxobutanoate + formate + 2 H(+) [RHEA:24504]
  Cofactors: Fe(2+), Ni(2+)
  Evidence for the pathway: by sequence model
